Pathway: peptidoglycan recycling
Organism: Shewanella sp. (strain W3-18-1)

Class: Cell wall biogenesis

Member: Anhydro-N-acetylmuramic acid kinase, gene anmK (Sputw3181_3038), UniProt A1RMG0, EC 2.7.1.170
  1,6-anhydro-N-acetyl-beta-muramate + ATP + H2O = N-acetyl-D-muramate 6-phosphate + ADP + H(+) [RHEA:24952]
  Evidence for the pathway: by sequence model
